DUMP biosynthesis in Mannheimia succiniciproducens (strain KCTC 0769BP / MBEL55E)

Class: Pyrimidine metabolism

Sub-pathway: dUMP from dCTP (dUTP route)
Step 1 of 2: dCTP deaminase, gene dcd (MS1581), UniProt Q65S72, EC 3.5.4.13
  dCTP + H2O + H(+) = dUTP + NH4(+) [RHEA:22680]
  Evidence for the pathway: by sequence model
Step 2 of 2: Deoxyuridine 5'-triphosphate nucleotidohydrolase, gene dut (MS1937), UniProt Q65R66, EC 3.6.1.23
  dUTP + H2O = dUMP + diphosphate + H(+) [RHEA:10248]
  Cofactors: Mg(2+)
  Evidence for the pathway: by sequence model
